Pentose and glucuronate interconversion in Xanthomonas euvesicatoria pv. vesicatoria (strain 85-10) (Xanthomonas campestris pv. vesicatoria)

Class: Carbohydrate metabolism

Member: Uronate isomerase, gene uxaC (XCV4357), UniProt Q3BMC5, EC 5.3.1.12
  D-glucuronate = D-fructuronate [RHEA:13049]
  aldehydo-D-galacturonate = keto-D-tagaturonate [RHEA:27702]
  Evidence for the pathway: by sequence model
